Pathway: CDP-diacylglycerol biosynthesis
Organism: Staphylococcus aureus (strain Mu50 / ATCC 700699)

Class: Phospholipid metabolism

Sub-pathway: CDP-diacylglycerol from sn-glycerol 3-phosphate
Step 3 of 3: Phosphatidate cytidylyltransferase, gene cdsA (SAV1261), UniProt Q99UL1, EC 2.7.7.41
  a 1,2-diacyl-sn-glycero-3-phosphate + CTP + H(+) => a CDP-1,2-diacyl-sn-glycerol + diphosphate [RHEA:16229]
  Location: Cell membrane; Multi-pass membrane protein
  Function: Transferase that catalyzes the synthesis of a CDP-diacylglycerol (CDP-DAG), the activated form of a phosphatidate.
  Evidence for the pathway: by similarity
